RSM18 (SGD:S000000852)
GO-CAM causal activity model. Organism: Saccharomyces cerevisiae S288C.

Annotated activities:
- RSM18 acts in mitochondrial translation [curator inference: PMID 11278769]
- RSM18 has structural constituent of ribosome [direct assay: PMID 11278769]
Other statements:
- RSM18 (located in mitochondrion) [high throughput direct assay: PMID 24769239]
- RSM18 (part of mitochondrial small ribosomal subunit) [direct assay: PMID 11278769]